UMP biosynthesis via de novo pathway in Cytophaga hutchinsonii (strain ATCC 33406 / DSM 1761 / CIP 103989 / NBRC 15051 / NCIMB 9469 / D465)

Class: Pyrimidine metabolism

Sub-pathway: (S)-dihydroorotate from bicarbonate
Step 2 of 3: Aspartate carbamoyltransferase catalytic subunit, gene pyrB (CHU_0084), UniProt Q11YY8, EC 2.1.3.2
  carbamoyl phosphate + L-aspartate = N-carbamoyl-L-aspartate + phosphate + H(+) [RHEA:20013]
  Evidence for the pathway: by sequence model

Sub-pathway: UMP from orotate
Step 1 of 2: Orotate phosphoribosyltransferase, gene pyrE (CHU_2669), UniProt Q11RP3, EC 2.4.2.10
  orotidine 5'-phosphate + diphosphate = orotate + 5-phospho-alpha-D-ribose 1-diphosphate [RHEA:10380]
  Cofactors: Mg(2+)
  Function: Catalyzes the transfer of a ribosyl phosphate group from 5-phosphoribose 1-diphosphate to orotate, leading to the formation of orotidine monophosphate (OMP).
  Evidence for the pathway: by sequence model
